Plant-pathogen defense responses by mineral limitation
Every cloud has a silver lining: how abiotic stresses affect gene expression in plant-pathogen interactions. Marco Zarattini, et al. J Exp Bot. 2021 Feb 24;72(4):1020-1033. PMC7904152, F2

Modulation of plant-pathogen defense responses by mineral limitation. Increasing evidence indicates that nutritional status has an impact on plant defense. In Arabidopsis, phosphate limitation can modulate defense signaling either via the jasmonic acid (JA) pathway or via PHR1, a master regulator that governs responses to phosphate starvation. PHR1 has a dual function of modulating the plant immune system, either by inhibiting the expression of salicylic acid (SA)-dependent genes or by activating a subset of JA-responsive genes that are mainly involved in glucosinolate biosynthesis (). Low potassium leads to opposite responses in Arabidopsis, barley, and rice (; ). Although low potassium leads to an increased level of JA and expression of JAZs genes in Arabidopsis and barley, a decreased level of JA occurs in rice. Upon low nitrate conditions, genes belonging to the WRKY transcription factor family are induced in Arabidopsis (), which in turn can regulate the SA/JA balance as well as hormone-related gene expression. Interestingly, a direct interaction between NLA and ORE1, two key regulators of nitrogen limitation and senescence, has recently been demonstrated. ORE1 is a NAC transcription factor (NAC092) that might modulate JA-dependent gene expression ().
